Pathway figure: Mechanism underlying ISO’s anti-HCC effects
Paper: Isoquercitrin induces apoptosis and autophagy in hepatocellular carcinoma cells via AMPK/mTOR/p70S6K signaling pathway. Liyan Shui, et al. Aging (Albany NY). 2020 Dec 15;12(23):24318-24332. PMC7762471, Figure 7
Possible Homo sapiens genes, matched automatically to the figure's text: ATG5, BAX, MTOR, NDUFA13

Caption: Schematic diagram of the mechanism underlying ISO’s anti-HCC effects. ISO exposure activates AMPK and inhibits mTOR signaling in HCC cells, leading to upregulation of Atg5, Beclin-1 and LC3B-II and autophagosome formation (1). ISO-induced cell death is effectively alleviated by autophagy blockade (3-MA; si-Atg5) and further enhanced by autophagy stimulation (RAPA), indicating that autophagy activation contributes to ISO-induced cell death. In parallel, activation of the mitochondrial-dependent intrinsic apoptotic pathway is evidenced by a concomitant increase in cleaved caspase-3, cleaved PARP, and the Bax/Bcl-2 ratio (2).
